MNXR161825: Phospholipid: diacylglycerol acyltransferase (18:1(9Z)/16:1(9Z)/18:1(9Z))

Reaction: 1-20:5(5Z,8Z,11Z,14Z,17Z)-2-lysophosphatidylcholine + Triacylglycerol (18:1(9Z)/16:1(9Z)/18:1(9Z)) = Phosphatidylcholine(20:5(5Z,8Z,11Z,14Z,17Z)/18:1(9Z)) + 1,2-Diacyl-sn-glycerol (1-(9Z)-octadecenoyl,2-(9Z)-hexadecenoyl, 18:1(9Z)/16:1(9Z))
Not balanced or not checked.

The same reaction in each source database:
- BiGG PLDAGAT_OLE_HDE_OLE_PC_6_c (Phospholipid: diacylglycerol acyltransferase (18:1(9Z)/16:1(9Z)/18:1(9Z))): 1-20:5(5Z,8Z,11Z,14Z,17Z)-2-lysophosphatidylcholine + Triacylglycerol (18:1(9Z)/16:1(9Z)/18:1(9Z)) = 1,2-Diacyl-sn-glycerol (1-(9Z)-octadecenoyl,2-(9Z)-hexadecenoyl, 18:1(9Z)/16:1(9Z)) + Phosphatidylcholine(20:5(5Z,8Z,11Z,14Z,17Z)/18:1(9Z))
